Ortholog: alpha(1,3/1,4) fucosyltransferase
KEGG ortholog K20151
Symbol: fucT
EC: 2.4.1.65, 2.4.1.152

Functional classification
KEGG Orthology (KO) > Brite Hierarchies > Protein families: metabolism > Glycosyltransferases
Enzymes > 2. Transferases > 2.4  Glycosyltransferases > 2.4.1  Hexosyltransferases > 2.4.1.65  3-galactosyl-N-acetylglucosaminide 4-alpha-L-fucosyltransferase
Enzymes > 2. Transferases > 2.4  Glycosyltransferases > 2.4.1  Hexosyltransferases > 2.4.1.152  4-galactosyl-N-acetylglucosaminide 3-alpha-L-fucosyltransferase
Glycosyltransferases > Glycan extension > Lewis blood group

Cross-references
GO: 0017060 0017083
CAZy: GT10

References
Rasko DA et al. Cloning and characterization of the alpha(1,3/4) fucosyltransferase of Helicobacter pylori. J Biol Chem 275:4988-94 (2000) doi:10.1074/jbc.275.7.4988
Ma B et al. C-terminal amino acids of Helicobacter pylori alpha1,3/4 fucosyltransferases determine type I and type II transfer. J Biol Chem 278:21893-900 (2003) doi:10.1074/jbc.M301704200
